A KEGG ortholog group

[Reactions catalysed]
Malonyl-CoA + Acyl-CoA <=> 3-Oxoacyl-CoA + CoA + CO2 (R09419)
Very-long-chain acyl-CoA + Malonyl-CoA <=> Very-long-chain 3-oxoacyl-CoA + CO2 + CoA (R10825)

[Pathways]
Fatty acid elongation (map00062)
Biosynthesis of unsaturated fatty acids (map01040)
Metabolic pathways (map01100)
Biosynthesis of secondary metabolites (map01110)
Fatty acid metabolism (map01212)
Cornified envelope formation (map04382)

[Modules]
Fatty acid elongation in endoplasmic reticulum (M00415)

[Diseases]
Spinocerebellar ataxia (SCA) (H00063)
Stargardt disease (H00819)
Ichthyosis, spastic quadriplegia, and impaired intellectual development (H02935)

[Functional classification]
KEGG Orthology (KO) > Brite Hierarchies > Protein families: metabolism > Lipid biosynthesis proteins
Enzymes > 2. Transferases > 2.3  Acyltransferases > 2.3.1  Transferring groups other than aminoacyl groups > 2.3.1.199  very-long-chain 3-oxoacyl-CoA synthase
Lipid biosynthesis proteins > Elongase > PUFA

The ortholog described above: elongation of very long chain fatty acids protein 4
KEGG ortholog K10249
Symbol: ELOVL4
EC: 2.3.1.199

[Genes in model organisms]
Homo sapiens (human): ELOVL4
Mus musculus (house mouse): Elovl4
Drosophila melanogaster (fruit fly): Elo68beta, Elo68alpha
Rattus norvegicus (rat): Elovl4
Danio rerio (zebrafish): elovl4b, elovl4a, elovl8b, elovl8a

[Cross-references]
GO: 0009922

[References]
Ohno Y et al. ELOVL1 production of C24 acyl-CoAs is linked to C24 sphingolipid synthesis. Proc Natl Acad Sci U S A 107:18439-44 (2010) doi:10.1073/pnas.1005572107
